Adhesion regulation of nucleocytoplasmic trafficking of signaling molecules
Regulation of nucleocytoplasmic trafficking by cell adhesion receptors and the cytoskeleton. Andrew E. Aplin, et al. J Cell Biol. 2001 Oct 15;155(2):187-192. PMC2198843, F1

Adhesion regulation of nucleocytoplasmic trafficking of signaling molecules. CAMs regulate the nucleocytoplasmic trafficking by several mechanisms. Firstly, cadherins, β2 integrins, and syndecans directly act as cytoplasmic anchors for β-catenin, JAB1, and CASK, respectively. Nuclear accumulation of β-catenin may also be regulated by the integrin-linked kinase pathway. In the nucleus, β-catenin interacts with the TCF family member LEF-1 to regulate expression of genes, such as c-Myc and cyclin D1. JAB1 interacts with c-Jun containing AP-1 complexes, and enhances transactivation from AP-1–dependent promoters. CASK binds DNA in a complex with Tbr-1 to induce transcription of genes important in cerebrocortical development. Second, protein complexes associated with sites of adhesion act as sinks for a variety of proteins, for example zyxin, that contain LIM domains and traffic to the nucleus. Additionally, integrin-mediated adhesion and an intact actin cytoskeleton are important in controlling efficient ERK nucleocytoplasmic trafficking and phosphorylation of downstream transcription factors.

Text mining of the figure suggests these Homo sapiens genes: ILK, CASK, CAT, APC, LEF1, ELK1
